# Amitriptyline Metabolism Pathway (SMP0125518, PW127076)

Organism: Homo sapiens
Category: Metabolite Pathway / Metabolic

## Proteins
Canalicular multispecific organic anion transporter 2 (ABCC3, O15438); Solute carrier family 22 member 1 (SLC22A1, O15245); Cytochrome P450 2D6 (CYP2D6, P10635); Cytochrome P450 2C19 (CYP2C19, P33261); Cytochrome P450 1A2 (CYP1A2, P05177)

## Compounds and other labels in the diagram
Amitriptyline; E-10-Hydroxyamitriptyline; E-10-Hydroxydesmethylnortriptyline; E-10-Hydroxynortriptyline; Nortriptyline

## References
PMID 29126136, PMID 11388889, PMID 14697261, PMID 15499200, PMID 2574001, PMID 15768052, PMID 21289075, PMID 11950794, PMID 9732415, PMID 10022751, PMID 2575218, PMID 3755823, PMID 3462722